Negative regulation of heart regeneration enabled by hey2 Drer
Organism: Danio rerio
Type: Gene Ontology causal activity model

Activities:
1. activity of hey2 [mutant phenotype: PMID 32988975]
   is causally upstream of or within cardiac muscle tissue regeneration [mutant phenotype: PMID 32988975]

Gene products: hey2